Reaction: pyridoxamine-5'-phosphate:2-oxoglutarate aminotransferase (D-glutamate-forming)
KEGG reaction R01580

Equation
Pyridoxamine phosphate + 2-Oxoglutarate <=> Pyridoxal phosphate + D-Glutamate

Compounds
* Pyridoxal phosphate (C00018, C8H10NO6P)
* 2-Oxoglutarate (C00026, C5H6O5)
* D-Glutamate (C00217, C5H9NO4)
* Pyridoxamine phosphate (C00647, C8H13N2O5P)

Substrate-product pairs
* 2-Oxoglutarate / D-Glutamate (RC00006)
* Pyridoxal phosphate / Pyridoxamine phosphate (RC00048)

Pathways
* Vitamin B6 metabolism (map00750)

Enzymes
* pyridoxamine-phosphate transaminase (EC 2.6.1.54)

Cross-references
* RHEA: 15880
